Mamld1: innate immunity interactions
Curated in InnateDB. Organism: Mus musculus.

- Complex of 291 interactors (physical association; G3bp1 rna, Mug1 rna, Sepsecs rna, Kif24 rna, Rtn3 rna, Tmem210 rna, Bpifb5 rna, Bcas1 rna, Mamld1 rna, 4933411K16Rik rna, Mfge8 rna, Tead3 rna, Cope rna, P4htm rna, Dnttip1 rna, Rab11fip2 rna, Dnajc10 rna, Src rna, Fbxo28 rna, Fstl4 rna, Mrpl15 rna, Zc3h10 rna, Mob3b rna, Mt4 rna, Bdkrb1 rna, Hmox1 rna, 6030452D12Rik rna, Ubr3 rna, Ikbke rna, Ctnna1 rna, Dcaf7 rna, Kndc1 rna, Camk1g rna, Dcaf5 rna, Hira rna, Ranbp2 rna, Kpnb1 rna, Mink1 rna, BC025446 rna, 1700019G17Rik rna, Ddx17 rna, Taar9 rna, Pgf rna, Mapk8ip2 rna, Rps2 rna, Slc25a4 rna, Chid1 rna, Slc25a1 rna, Pycrl rna, Tmprss3 rna, Gm6460 rna, Draxin rna, Tnxb rna, Fus rna, Rangap1 rna, Stk17b rna, Gtpbp6 rna, Fgfr4 rna, Miox rna, 2310061C15Rik rna, Tnrc6c rna, Nlrc5 rna, Epn1 rna, Dlst rna, Neu1 rna, Asb13 rna, Rere rna, Luc7l2 rna, Srsf1 rna, Ccnc rna, Ebf4 rna, Chd4 rna, Mknk2 rna, Hadh rna, Scarf2 rna, 2310036O22Rik rna, Acsf2 rna, Cxcr4 rna, Ddi2 rna, Mtch2 rna, Zfp692 rna, Ifngr2 rna, March6 rna, Rundc3a rna, Snhg3 rna, Kpna2 rna, Sox15 rna, BC005537 rna, Hdac10 rna, Pcsk7 rna, Npm3 rna, Pfkl rna, Gabarap rna, Serpina10 rna, Ddx51 rna, Sdk2 rna, Csnk1g2 rna, Pi4ka rna, Rnf115 rna, Sumo3 rna, Gnpat rna, Masp2 rna, Tbrg4 rna, Vamp2 rna, Sdf2l1 rna, Alg9 rna, Cth rna, Parvg rna, Tssk5 rna, Sh3rf1 rna, Zranb2 rna, Sec24c rna, Recql5 rna, Psmd6 rna, Parl rna, Rsl24d1 rna, Rnf5 rna, Mdn1 rna, Rab4b rna, Rexo1 rna, Thumpd3 rna, Atp13a2 rna, Pou2af1 rna, Timm23 rna, Chd3 rna, Tmbim6 rna, Ifrd2 rna, Srsf5 rna, Gnas rna, Smg5 rna, Hnrnpab rna, Mal rna, Pex19 rna, Srpr rna, Rnf4 rna, Olfr1163 rna, Traf2 rna, Bap1 rna, Aspa rna, Shisa5 rna, Acaca rna, Ddx50 rna, Olfr684 rna, Rbx1 rna, Coq6 rna, Dtnb rna, Eif4g1 rna, Morc2a rna, Opn5 rna, Anapc2 rna, Lrrc33 rna, Rabggtb rna, Pdia6 rna, Tcf3 rna, Glt8d1 rna, Wdr61 rna, Inhbb rna, Adnp2 rna, Ilf3 rna, Ubp1 rna, Ranbp3 rna, R3hdm1 rna, Mcm7 rna, Xrn2 rna, Hiat1 rna, Mcm4 rna, Pa2g4 rna, P2rx4 rna, Dand5 rna, Slc29a1 rna, Elovl1 rna, Ccna2 rna, Rbm38 rna, Dtymk rna, Appbp2 rna, ORF61 rna, Mef2d rna, Mkrn1 rna, Tkt rna, Ddx49 rna, Dgkz rna, Amy1 rna, Nat10 rna, Ankzf1 rna, Cabin1 rna, Ptp4a2 rna, Lactb2 rna, Pml rna, Imp3 rna, Polr2d rna, Bst2 rna, Emd rna, 2010204K13Rik rna, D4Wsu53e rna, Lrrc71 rna, Rcl1 rna, Arhgap23 rna, Ahcy rna, Bhlhe40 rna, Cyb5r1 rna, Bag3 rna, Ivns1abp rna, Lphn1 rna, Ak2 rna, Spcs3 rna, Tug1 rna, Nedd8 rna, B4galt1 rna, Pitpnm2 rna, 2410001C21Rik rna, Actc1 rna, Rasal1 rna, Rnf123 rna, TDPOZ1 rna, 1300001I01Rik rna, Xrcc6bp1 rna, Rer1 rna, Cyb5b rna, Pcnp rna, Stmn1 rna, Nup62 rna, Gna11 rna, Ncapd2 rna, Dpp7 rna, Vipas39 rna, Arfgap1 rna, Cd72 rna, Mll2 rna, Klhdc2 rna, Mll3 rna, Rmnd1 rna, 2810008D09Rik rna, Wdr77 rna, Slc35c2 rna, Tlk2 rna, Pdcd6 rna, Irf3 rna, Rgl2 rna, Rrnad1 rna, Clk1 rna, BC005624 rna, Zcchc17 rna, Fermt3 rna, Dync1li1 rna, Ing4 rna, Ace rna, Mettl22 rna, Tef rna, Dnaja3 rna, Pafah1b3 rna, Pdcd11 rna, Atp2a1 rna, Sall1 rna, Ctsa rna, Atg4d rna, Rbm6 rna, Slc25a12 rna, Psmb7 rna, Dctn2 rna, Ino80 rna, Chtop rna, Fbxl3 rna, Bmi1 rna, Csnk1d rna, Arl1 rna, Clcn4-2 rna, Tuba3a rna, Oxct1 rna, Trim25 rna, Tbc1d23 rna, Pnp rna, Mbtd1 rna, Trim11 rna, Akt3 rna, Kif1c rna, Prpsap1 rna, Smap2 rna, Larp1 rna, Olfr456 rna, Supt4h1 rna, Spata2 rna, Uhrf1bp1l rna, Sae1 rna). rna immunoprecipitation, B cell, spleen, PMID 23553835